Signaling events mediated by HDAC Class III

Organism: Homo sapiens
Source: NCI-Nature Pathway Interaction Database hdac_classiii_pathway

Outcomes:
- apoptosis: negative regulators: KU70/SIRT1/BAX
- cell motility: positive regulators: Tubulin/SIRT2
- muscle cell differentiation: negative regulators: SIRT1/PCAF/MYOD
- regulation of S phase of mitotic cell cycle: negative regulators: Histone H4 (H4C1) {inactive}

Steps (the source gives no order; links and order are inferred where one step's product is used by another):

Step 1. Complex assembly
Inputs: SIRT1 + p300 (EP300) {active, N-acetylated L-lysine at 1020, N-acetylated L-lysine at 1024}
Outputs: SIRT1/p300
Location: nucleus
Where:
  SIRT1/p300 = complex of SIRT1, p300 (EP300) {inactive}
PMID: 15632193
Next: step 2

Step 2.
Inputs: FOXO3a
Outputs: FOXO3a {active, N-acetylated L-lysine}
Positive regulators: the process response to UV
Negative regulators: p300 (EP300) {active, N-acetylated L-lysine at 1020, N-acetylated L-lysine at 1024} [nucleus] | SIRT1/p300 [nucleus]
Next: step 3

Step 3. Complex assembly
Inputs: SIRT1 [nucleus] + FOXO3a {active, N-acetylated L-lysine}
Outputs: SIRT1/FOXO3a [nucleus]
Where:
  SIRT1/FOXO3a = complex of FOXO3a {inactive}, SIRT1
PMID: 14980222

Step 4.
Inputs: MYOD (MYOD1)
Outputs: MYOD (MYOD1) {active, N-acetylated L-lysine at 99, N-acetylated L-lysine at 102, N-acetylated L-lysine at 104}
Catalyst: PCAF (KAT2B) {active, N-acetylated L-lysine}
PMID: 12887892
Next: step 5

Step 5. Complex assembly
Inputs: MYOD (MYOD1) {active, N-acetylated L-lysine at 99, N-acetylated L-lysine at 102, N-acetylated L-lysine at 104} + SIRT1 [nucleus] + PCAF (KAT2B) {active, N-acetylated L-lysine}
Outputs: SIRT1/PCAF/MYOD
Where:
  SIRT1/PCAF/MYOD = complex of MYOD (MYOD1) {inactive}, SIRT1, PCAF (KAT2B) {inactive}
Next: muscle cell differentiation

Step 6. Complex assembly
Inputs: SIRT1 + Ku70 (XRCC6) {active, N-acetylated L-lysine at 538, N-acetylated L-lysine at 543}
Outputs: KU70/SIRT1
Location: nucleus
Where:
  KU70/SIRT1 = complex of Ku70 (XRCC6), SIRT1
PMID: 15205477
Next: step 7

Step 7. Complex assembly
Inputs: BAX + KU70/SIRT1
Outputs: KU70/SIRT1/BAX
Location: nucleus
Where:
  KU70/SIRT1/BAX = complex of BAX, Ku70 (XRCC6), SIRT1
Next: apoptosis

Step 8. Complex assembly
Inputs: SIRT2 + Tubulin
Outputs: Tubulin/SIRT2
Location: cytoplasm
Where:
  Tubulin = complex of beta Tubulin (TUBB2A) {N-acetylated L-lysine}, alpha Tubulin (TUBA1B) {N-acetylated L-lysine at 40}
  Tubulin/SIRT2 = complex of alpha Tubulin (TUBA1B) {inactive}, SIRT2, beta Tubulin (TUBB2A) {inactive}
PMID: 12620231
Next: cell motility

Step 9.
Inputs: FOXO4
Outputs: FOXO4 {inactive, N-acetylated L-lysine}
Catalyst: Cbp/p300 [nucleus]
Positive regulators: the process response to hypoxia
Where:
  Cbp/p300 = any of p300 (EP300), CBP (CREBBP)
PMID: 15126506, 15691653, 16012755
Next: step 10

Step 10. Complex assembly
Inputs: SIRT1 [nucleus] + FOXO4 {inactive, N-acetylated L-lysine}
Outputs: SIRT1/FOXO4 [nucleus]
Where:
  SIRT1/FOXO4 = complex of FOXO4 {active}, SIRT1

Step 11. Complex assembly
Inputs: SIRT1 + p53 (TP53) {active, N-acetylated L-lysine at 320, N-acetylated L-lysine at 370, N-acetylated L-lysine at 372, N-acetylated L-lysine at 373, N-acetylated L-lysine at 381, N-acetylated L-lysine at 382}
Outputs: p53/SIRT1
Location: nucleus
Where:
  p53/SIRT1 = complex of p53 (TP53) {inactive, N-acetylated L-lysine at 320, N-acetylated L-lysine at 370, N-acetylated L-lysine at 372, N-acetylated L-lysine at 373, N-acetylated L-lysine at 381}, SIRT1
PMID: 11672522, 11672523, 12006491
Next: step 12

Step 12. Gene expression
Product: p21CIP1 (CDKN1A)
Positive regulators: the process induction of apoptosis
Negative regulators: p53/SIRT1 [nucleus]

Step 13.
Inputs: Histone H4 (H4C1) {N-acetylated L-lysine at 16}
Outputs: Histone H4 (H4C1) {inactive}
Catalyst: SIRT1 [nucleus]
PMID: 16648462
Next: regulation of S phase of mitotic cell cycle

Step 14.
Inputs: Histone H1b (H1-4)
Outputs: Histone H1b (H1-4) {active, acetylated L-serine at 1, N-acetylated L-lysine at 26}
Catalyst: Cbp/p300 [nucleus]
Positive regulators: the process response to hypoxia
PMID: 15469825
Next: step 15

Step 15. Complex assembly
Inputs: Histone H1b (H1-4) {active, acetylated L-serine at 1, N-acetylated L-lysine at 26} + SIRT1 [nucleus]
Outputs: SIRT1/Histone H1b [nucleus]
Where:
  SIRT1/Histone H1b = complex of SIRT1, Histone H1b (H1-4)

Step 16. Transport with reaction
Inputs: AceCS1 (ACSS2) {inactive, N-acetylated L-lysine at 661} [nucleus]
Outputs: AceCS1 (ACSS2) {active} [cytoplasm]
Catalyst: SIRT1 [nucleus]
PMID: 16790548

Step 17. Complex assembly
Inputs: SIRT1 + HIV-1 Tat {N-acetylated L-lysine at 50}
Outputs: HIV-1 Tat/SIRT1 {active}
Location: nucleus
Where:
  HIV-1 Tat/SIRT1 {active} = complex of HIV-1 Tat, SIRT1
PMID: 15719057

Step 18. Complex assembly
Inputs: SIRT7 + RNA Pol I
Outputs: RNA Pol I/SIRT7 {active}
Location: nucleolus
Where:
  RNA Pol I/SIRT7 {active} = complex of SIRT7, RNA Pol I
PMID: 16618798

Step 19. Complex assembly
Inputs: FOXO1 {active, N-acetylated L-lysine} + SIRT1 + FHL2
Outputs: FOXO1/FHL2/SIRT1
Location: nucleus
Catalyst: Lysophosphatidic acid
Where:
  FOXO1/FHL2/SIRT1 = complex of FHL2, SIRT1, FOXO1 {inactive}
PMID: 15692560

Step 20. Complex assembly
Inputs: SIRT1 + PGC1A (PPARGC1A) {N-acetylated L-lysine}
Outputs: SIRT1/PGC1A
Location: nucleus
Positive regulators: the process response to nutrient levels
Where:
  SIRT1/PGC1A = complex of PGC1A (PPARGC1A), SIRT1
PMID: 15744310

Step 21.
Inputs: AceCS2 (ACSS1) {inactive, N-acetylated L-lysine at 642}
Outputs: AceCS2 (ACSS1) {active}
Catalyst: SIRT3
PMID: 16788062

Step 22. Complex assembly
Inputs: SIRT2 + HOXA10
Outputs: SIRT2/HOXA10
Location: cytoplasm
Where:
  SIRT2/HOXA10 = complex of HOXA10, SIRT2
PMID: 15213244

Step 23. Complex assembly
Inputs: SIRT1 + MEF2D {N-acetylated L-lysine at 424} + HDAC4
Outputs: SIRT1/MEF2D/HDAC4 {inactive}
Location: nucleus
Where:
  SIRT1/MEF2D/HDAC4 {inactive} = complex of MEF2D {sumoylated lysine at 424}, SIRT1, HDAC4
PMID: 16166628

Step 24.
Inputs: Histone H3 {active}
Outputs: Histone H3
Catalyst: SIRT1 [nucleus]
PMID: 12867036, 15469825

Members (27): ACSS1, ACSS2, BAX, CDKN1A, CREBBP, EP300, FHL2, FOXO1, FOXO3, FOXO4, H1-4, H4C1, HDAC4, HOXA10, KAT2B, MEF2D, MYOD1, PPARGC1A, Q66I33, SIRT1, SIRT2, SIRT3, SIRT7, TP53, TUBA1B, TUBB2A, XRCC6
HIV-1 M:B_HXB2R genes: tat